Phytanic Acid Peroxisomal Oxidation
Source: PathBank, through Pathway Commons. Organism: Homo sapiens.
Genes (7): ABCD1, ABCD2, ACSL1, ALDH3A2, HACL1, PHYH, SLC27A2
Small molecules (12): 2-hydroxyphytanoyl-CoA; 2-oxoglutaric acid; ADP; ATP; Coenzyme A; diphosphate(4-); formyl-CoA; phytanic acid; phytanoyl-CoA; pristanal; pristanic acid; succinic acid
Pathway Commons derived these pairs by rule from the database's reactions. Any PMIDs belong to those reactions, and may not test the pair.

Relations between its molecules:
- Each of ABCD1, ABCD2 catalyses a step that precedes the step catalysed by PHYH.
- ACSL1 catalyses a step that precedes the step catalysed by ABCD1 [PMID 1531127, 15292367, 17039367, 18854420]; ABCD2 [PMID 15292367, 17039367, 18854420].
- HACL1 catalyses a step that precedes the step catalysed by ALDH3A2 [PMID 9133646, 9166898, 9662422, 10468558, 11306053, 11341778 and 6 more].
- PHYH catalyses a step that precedes the step catalysed by HACL1 [PMID 8144536, 8954107, 9166898, 9326940, 10468558, 10767344 and 6 more].
- SLC27A2 catalyses a step that precedes the step catalysed by ABCD1, ABCD2 [PMID 16357361, 16868315, 17495600, 17901542, 18854420].
- Each of Coenzyme A, ATP is consumed under control of ACSL1, SLC27A2.
- 2-hydroxyphytanoyl-CoA is consumed under control of HACL1 [PMID 9166898, 10468558].
- phytanoyl-CoA is consumed under control of PHYH [PMID 9565335, 11555634, 16186124].
- phytanic acid is consumed under control of ACSL1; SLC27A2 [PMID 10198260].
- 2-oxoglutaric acid is consumed under control of PHYH.
- pristanal is consumed under control of ALDH3A2 [PMID 8528251, 9133646, 11306053, 11341778, 11591435, 17510064 and 1 more].
- Each of Coenzyme A, ATP is used to produce ADP, diphosphate(4-), phytanoyl-CoA.
- 2-hydroxyphytanoyl-CoA is used to produce formyl-CoA, pristanal [PMID 9166898, 10468558].
- phytanoyl-CoA is used to produce 2-hydroxyphytanoyl-CoA [PMID 11555634, 16186124]; succinic acid.
- phytanic acid is used to produce phytanoyl-CoA [PMID 10198260]; ADP, diphosphate(4-).
- 2-oxoglutaric acid is used to produce 2-hydroxyphytanoyl-CoA, succinic acid.
- pristanal is used to produce pristanic acid [PMID 8528251, 11591435].
- ACSL1 controls production of ADP, diphosphate(4-), phytanoyl-CoA.
- ALDH3A2 controls production of pristanic acid [PMID 8144536, 8528251, 11356164, 11591435].
- HACL1 controls production of formyl-CoA, pristanal [PMID 9166898, 10468558].
- PHYH controls production of 2-hydroxyphytanoyl-CoA [PMID 11555634, 16186124]; succinic acid.
- SLC27A2 controls production of phytanoyl-CoA [PMID 10198260]; ADP, diphosphate(4-).
- Coenzyme A reacts with ATP, phytanic acid.
- ATP reacts with phytanic acid.
- phytanoyl-CoA reacts with 2-oxoglutaric acid.
- Each of ABCD1, ABCD2 controls transport of the chemical phytanoyl-CoA.
- Found in complexes with one another: ABCD1, ABCD2.